Cetylpyridinium
KEGG drug group DG00184

## Members
D07666  Cetylpyridinium (DCF)
D01062  Cetylpyridinium chloride (USP); Cetylpyridinium chloride hydrate (JAN)  <JP>

## Comment
ATC code: B05CA01 D08AJ03 D09AA07 R02AA06
